chromatin condensation
Signalling relations curated in SPIKE. Organism: Homo sapiens.

Upstream: ACIN1 activates (+) chromatin condensation by transcription regulation [Sahara 1999, PMID 10490026]
Upstream: H1 activates (+) chromatin condensation by mrna stability [Clausell 2009, PMID 19794910]